Transport systems of one family in the Transporter Classification Database (Putative transport proteins).

Uncharacterized protein of 551 aas and 11 TMSs.
Example: UP of Leptospira fainei
Protein: S3V116 - Uncharacterized protein - Leptospira fainei serovar Hurstbridge str. BUT 6 - 11 TMS

Uncharacterized protein of 564 aas and 13 TMSs
Example: UP of Candidatus Saccharibacteria bacterium
Protein: AKM80565 - AKM80565.1 hypothetical protein UW38_C0001G0721 - Candidatus Saccharibacteria bacterium GW2011_GWC2_44_17 - 13 TMS

Uncharacterized protein of 509 aas and 11 TMSs in a 1 + 6 + 4 TMS arrangement.
Example: UP of Rhodopseudomonas palustris
Protein: Q20YV4 - Uncharacterized protein - Rhodopseudomonas palustris (strain BisB18) - 11 TMS

Uncharacterized protein of 557 aas and 12 TMSs
Example: UP of Thiorhodococcus drewsii
Protein: G2E572 - Putative uncharacterized protein - Thiorhodococcus drewsii AZ1 - 12 TMS

This is The 11 TMS uncharacterized protein (11UCP) Family (TC 9.B.224).